CERS6 (Ceramide synthase 6, Q6ZMG9), Homo sapiens

Lipid metabolism enzyme curated in SwissLipids (SLP:000000700). Curated reactions: 5.

- hexadecanoyl-CoA + sphinganine => CoA + H+ + N-hexadecanoylsphinganine [RHEA:36540]
- hexadecanoyl-CoA + hexadecasphinganine => N-(hexadecanoyl)-hexadecasphinganine + CoA + H+ [RHEA:43041]
- hexadecanoyl-CoA + sphinga-4E,14Z-dienine => CoA + H(+) + N-hexadecanoyl-sphinga-4E,14Z-dienine [RHEA:63889]
- sphing-4-enine + hexadecanoyl-CoA => CoA + H+ + N-(hexadecanoyl)-sphing-4-enine [RHEA:36688]
- 4-hydroxysphinganine + hexadecanoyl-CoA => CoA + H(+) + N-hexadecanoyl-4-hydroxysphinganine [RHEA:64009]